Ortholog: exosome complex component RRP40
KEGG ortholog K03681
Symbol: RRP40, EXOSC3

## Pathways
RNA degradation (map03018)

## Functional classification
KEGG pathway modules > Structural complex > Genetic information processing > RNA processing > M00391  Exosome, eukaryotes

## Genes in model organisms
Homo sapiens (human): EXOSC3
Mus musculus (house mouse): Exosc3
Drosophila melanogaster (fruit fly): Rrp40
Caenorhabditis elegans (nematode): exos-3
Saccharomyces cerevisiae (budding yeast): RRP40
Arabidopsis thaliana (thale cress): AT2G25355, AT4G32175
Rattus norvegicus (rat): Exosc3
Danio rerio (zebrafish): exosc3
Schizosaccharomyces pombe (fission yeast): rrp40
Oryza sativa japonica (Japanese rice): 4324917, 4327851

## Cross-references
COG:

## References
Wang HW et al. Architecture of the yeast Rrp44 exosome complex suggests routes of RNA recruitment for 3' end processing. Proc Natl Acad Sci U S A 104:16844-9 (2007)
Schilders G et al. Cell and molecular biology of the exosome: how to make or break an RNA. Int Rev Cytol 251:159-208 (2006)
Hartung S and Hopfner KP. The exosome, plugged. EMBO Rep 8:456-7 (2007)
Houseley J and Tollervey D. The many pathways of RNA degradation. Cell 136:763-76 (2009)
